Relations of Homo sapiens HDAC2 in PhosphoSitePlus, through Pathway Commons

HDAC2 has its phosphorylation controlled by ABL1 [PMID 25219501]; CSNK2A1 [PMID 12082111, 16565220, 17081983, 17287340, 17446864, 18452278 and 55 more].